Compound: Docosanoyl-CoA
KEGG compound C16528
Also called: Behenoyl-CoA

## Properties
- Formula: C43H78N7O17P3S
- Exact mass: 1089.4388
- Mol weight: 1090.10

## Reactions
- Docosanoyl-CoA + H2O <=> CoA + Docosanoic acid (R08184, EC 3.1.2.-)

## Pathways
- Biosynthesis of unsaturated fatty acids (map01040)
- Fatty acid metabolism (map01212)

## Classification
- Lipids > FA  Fatty acyls > FA07 Fatty esters > FA0705 Fatty acyl CoAs

## Cross-references
- PubChem: 51090857
- ChEBI: 65088
- LIPIDMAPS: LMFA07050289
- PDB-CCD: FFI[PDBj]
- J-GLOBAL: J2.803.625F
